Organism: Rattus norvegicus
EC: 1.2.3.1, 1.2.3.9, 1.17.3.-, 1.2.3.8
Specific function: Oxidase with broad substrate specificity, oxidizing aromatic azaheterocycles, such as N1-methylnicotinamide, N-methylphthalazinium and phthalazine, as well as aldehydes, such as benzaldehyde, retinal, pyridoxal, and vanillin. Plays a role in the metabolism of xenobiotics and drugs containing aromatic azaheterocyclic substituents. Participates in the bioactivation of prodrugs such as famciclovir, catalyzing the oxidation step from 6-deoxypenciclovir to penciclovir, which is a potent antiviral agent. Is probably involved in the regulation of reactive oxygen species homeostasis. Is a prominent source of superoxide generation via the one-electron reduction of molecular oxygen. Also catalyzes nitric oxide (NO) production; under anaerobic conditions, reduces nitrite to NO with NADH or aldehyde as electron donor, but under aerobic conditions, NADH is the preferred substrate. These reactions may be catalyzed by several isozymes. May play a role in adipogenesis.
Domains: Ald_Xan_dh_C (PF01315), Ald_Xan_dh_C2 (PF02738), CO_deh_flav_C (PF03450), FAD_binding_5 (PF00941), Fer2 (PF00111), Fer2_2 (PF01799)

Pathways
Drug metabolism - cytochrome P450 (map00982); JAK-STAT signaling pathway (map04630); Nicotinate and nicotinamide metabolism (map00760); Retinol metabolism (map00830); Tryptophan metabolism (map00380); Tyrosine metabolism (map00350); Valine, leucine and isoleucine degradation (map00280); Vitamin B6 metabolism (map00750)

Associated metabolites
6-Deoxypenciclovir; Phthalazine

Gene Ontology
Biological process: drug metabolic process; xenobiotic metabolic process
Cellular component: cytosol
Molecular function: retinal oxidase activity; heptaldehyde:oxygen oxidoreductase activity; geranial:oxygen oxidoreductase activity; oxidoreductase activity; molybdopterin cofactor binding; 2 iron, 2 sulfur cluster binding; aldehyde oxidase activity; FAD binding; iron ion binding; identical protein binding; flavin adenine dinucleotide binding; protein homodimerization activity; NAD binding; electron carrier activity

References
PMID 19801639, PMID 9224775, PMID 23263164, PMID 9920943, PMID 17353002, PMID 23282065

Protein: Aldehyde oxidase 1 (gene AOX1, UniProt Q9Z0U5, HMDBP12346); also called Azaheterocycle hydroxylase 1